gluconeogenesis III in Natronomonas pharaonis
Subsystem of OptFlux repository model iOG654, a genome-scale metabolic model of Natronomonas pharaonis. It holds 1 reaction.
The model file names no subsystems; reactions are grouped by the subsystem or pathway that their identifiers have in BiGG, VMH, KEGG or MetaCyc, so a group may be only a fragment of its pathway.

- H2O + alpha-D-Glucose 6-phosphate -> D-Glucose + Orthophosphate in the intracellular. D-Glucose-6-phosphate phosphohydrolase, no gene assigned.